Soluble guanylate cyclases
Organism: Homo sapiens
Source: HGNC, mainclass

Members (4):
1. GUCY1A1, GUCY1A2, GUCY1B1, GUCY1B2